NAA38 (LSM domain containing 1)
Signalling relations curated in SPIKE. Organism: Homo sapiens.

- Upstream: MYC activates (+) NAA38 by transcription regulation. MYC putative target genes [Zeller 2006, PMID 17093053]